SLC39A9 (Homo sapiens): relations recorded in Comparative Toxicogenomics Database
This database curates links between chemicals and genes. Its gene-to-gene pairs are inferred by rule, often only because both genes are linked to the same chemical, so the cited papers may not show a direct effect.

SLC39A9 has its state changed by AKR1C3 [PMID 16263811, 19010312, 20036328, 31152826]; ALPP [PMID 1495895, 31152826]; AR [PMID 22107839, 31152826]; CGA [PMID 21737371, 22451503, 31152826]; CGB3 [PMID 2544411, 7589908, 7655650, 8263139, 11559018, 12207160 and 6 more]; CGB5 [PMID 2544411, 7589908, 7655650, 8263139, 11559018, 12207160 and 6 more]; CGB8 [PMID 2544411, 7589908, 7655650, 8263139, 11559018, 12207160 and 6 more]; CYP11B2 [PMID 12783697, 31152826]; CYP17A1 [PMID 21427057, 31152826, 34536543]; CYP19A1 [PMID 16949385, 31152826]; FSHB [PMID 7655650, 8263139, 22451503, 31152826]; HSD17B3 [PMID 17071532, 17158782, 31152826]; HSD3B1 [PMID 16054388, 31152826]; LHB [PMID 2667955, 6430271, 7589908, 8263139, 11466222, 19699292 and 3 more]; MTNR1B [PMID 20207350, 31152826]; PRL [PMID 956353, 2943108, 8977754, 9334596, 12650681, 31152826].
SLC39A9 is affected by Arsenic [PMID 25304211]; CH-223191 [PMID 28655636]; Lactic Acid [PMID 30851411]; M2 [PMID 31152826]; Resveratrol [PMID 23557933]; Zinc deficiency [PMID 19071009]; acrolein [PMID 32699268]; alpha-pinene [PMID 32699268]; benzo[a]pyrene [PMID 20106945]; calcitriol [PMID 20089671]; disodium selenite [PMID 18175754]; doxorubicin [PMID 29803840]; hydrogen peroxide [PMID 20044591]; lead(0) [PMID 36328539, 37386098]; motexafin gadolinium [PMID 16357179]; ochratoxin A [PMID 19720134]; ozone [PMID 32699268]; prochloraz [PMID 31152826]; testosterone; theophylline [PMID 18951874]; valproic acid [PMID 19101580, 23179753, 25979313, 28001369]; vinclozolin [PMID 31152826]; volatile organic compound [PMID 32699268]; zidovudine [PMID 24292225]; zinc acetate [PMID 16357179].